Relations of Homo sapiens TKTL2 in Recon X, through Pathway Commons
Pathway Commons derived these pairs by rule from the database's reactions. Any PMIDs belong to those reactions, and may not test the pair.

TKTL2 catalyses a step that follows the step catalysed by ACSS1 [PMID 7061426, 7150652, 8717435, 16906315]; ACSS2 [PMID 7061426, 7150652, 8717435, 16906315]; ACSS3 [PMID 7061426, 7150652, 8717435, 16906315]; ALDOB [PMID 6765112, 12626877]; ALDOC [PMID 6765112, 12626877]; FBP2 [PMID 9678974]; GAPDH [PMID 10714828]; GAPDHS [PMID 10714828]; GNPDA1 [PMID 9714720]; GNPDA2 [PMID 9714720]; GPI [PMID 2241164, 8530082, 19064002]; HK1; HK2; HK3; HKDC1; MPI; NUDT5 [PMID 10567213, 10722730, 12717453, 27257257]; PFKFB1; PFKFB2; PFKFB3; PFKFB4; PGM1; PNPO [PMID 2198022, 4052378, 4084320, 4272358, 6952783, 10214945]; PRPS1; PRPS2.
TKTL2 catalyses a step that follows the step catalysed by RBKS; RPE [PMID 4382012, 13575411, 20923965]; RPIA [PMID 14988808]; SI [PMID 11945275]; TALDO1 [PMID 11283793]; TKT; XYLB.
TKTL2 catalyses a step that precedes the step catalysed by ALDH5A1 [PMID 4276999, 11945275]; ALDOB [PMID 2469152, 6765112, 12626877]; ALDOC [PMID 4982047, 6765112, 12626877]; GAPDH [PMID 3170585, 10714828]; GAPDHS [PMID 10714828, 21269272]; GFPT1 [PMID 1460020, 10198162, 11842094]; GFPT2 [PMID 1460020, 10198162, 11842094]; GPI [PMID 819039, 2241164, 8530082, 19064002]; KIAA0319 [PMID 4276999, 11945275]; MPI; PFKFB1 [PMID 12379646]; PFKFB2 [PMID 11069105]; PFKFB3 [PMID 17499765]; PFKFB4 [PMID 8830046]; PFKL [PMID 22923583]; PFKM [PMID 4241008]; PFKP [PMID 4241008]; PGM1; PNPO [PMID 2198022, 4052378, 4084320, 4272358, 6952783, 10214945]; PRPS1; PRPS2; RPE [PMID 4382012, 13575411]; RPIA; SI [PMID 11945275]; TALDO1 [PMID 11283793].
TKTL2 catalyses a step that precedes the step catalysed by TKT.
TKTL2 controls consumption of D-erythrose 4-phosphate(2-); D-fructose 6-phosphate(2-); D-xylulose 5-phosphate(2-); alpha-D-ribofuranose 5-phosphate; glyceraldehyde 3-phosphate(2-); sedoheptulose 7-phosphate(2-).
TKTL2 controls production of D-erythrose 4-phosphate(2-); D-fructose 6-phosphate(2-); D-xylulose 5-phosphate(2-); alpha-D-ribofuranose 5-phosphate; glyceraldehyde 3-phosphate(2-); sedoheptulose 7-phosphate(2-).